Pathway figure: AF-MSC-EXO, HPL-EXO, HL-EXO, or rMFGE-8 treatment in CCl4-mice(A) The AF-MSC-EXO, HPL-EXO, or HL-EXO treatment promoted oval cell proliferation ex vivo
Paper: MFGE-8 identified in fetal mesenchymal-stromal-cell-derived exosomes ameliorates acute hepatic failure pathology. Adriana Psaraki, et al. iScience. 2023 Nov 17;26(11):108100. PMC10616317, F7
Text mining of the figure suggests these Homo sapiens genes: MFGE8, OVAAL, F8, PIK3CA, PIK3CB, PIK3CD, PIK3CG, PIK3R3, PIK3R4, PIK3R5, PIK3R6, PIK3R1, PIK3R2

Caption: Schematic illustration of AF-MSC-EXO, HPL-EXO, HL-EXO, or rMFGE-8 treatment in CCl4-mice(A) The AF-MSC-EXO, HPL-EXO, or HL-EXO treatment promoted oval cell proliferation ex vivo. The administration of AF-MSC-EXO, HPL-EXO, or HL-EXO in CCl4-induced mice resulted in decrease of apoptosis levels, improvement of the inflammation phenotype, and downregulation of the PI3K pathway.(B) (i) Higher protein levels of MFGE-8 were detected in liver tissue from healthy donors compared with patients with AHF. (ii) The administration of rMFGE-8 in CCl4-induced mice ameliorated the AHF liver phenotype, decreased apoptosis levels, and downregulated PI3K pathway activity (Created with Biorender.com).
